VPS64 (SGD:S000002608)
GO-CAM causal activity model. Organism: Saccharomyces cerevisiae S288C.

Annotated activities:
- VPS64 acts in re-entry into mitotic cell cycle after pheromone arrest [PMID 12588993]
- VPS64 has no recorded molecular function [GO_REF:0000015]
- VPS64 acts in protein targeting to vacuole [PMID 12134085]
Other statements:
- VPS64 (located in cytoplasm) [PMID 14562095]
- VPS64 (located in endoplasmic reticulum membrane) [PMID 12514182]
- VPS64 (located in endoplasmic reticulum) [PMID 23625923]
- VPS64 (located in endoplasmic reticulum) [PMID 26928762]
- VPS64 (located in endoplasmic reticulum-Golgi intermediate compartment) [PMID 22782902]
- VPS64 (part of FAR/SIP/STRIPAK complex) [PMID 12588993, PMID 20977626]